Mobile genetic elements

Organism: Bacillus subtilis 168
Source: SubtiWiki functional category

Parent categories: Prophages and mobile genetic elements

Sub-categories: ICEBs1; Additional genes

Genes and their functions:
- conB (BSU_04910): conjugative transfer of ICEBs1
- conC (BSU_04920): conjugative transfer of ICEBs1
- conD (BSU_04930): conjugative transfer of ICEBs1
- conE (BSU_04940): conjugative transfer of ICEBs1
- conG (BSU_04960): conjugative transfer of ICEBs1
- cwlT (BSU_04970): conjugative transfer of ICEBs1
- devI (BSU_04840): manipulation of host developmental programs
- immA (BSU_04810): control of immR activity
- immR (BSU_04820): control of transfer of the mobile genetic element ICEBs1
- int (BSU_04800): excision of the conjugative transposon ICEBs1 from the trnS-leu2 locus
- nicK (BSU_04870): conjugation of ICE BS1
- phrI (BSU_05020): control of the transfer of the mobile genetic element ICEBs1
- ramA (BSU_04900): inhibition of the SOS response
- ramS (BSU_04880): unknown
- ramT (BSU_04890): inhibition of the SOS response
- rapI (BSU_05010): control of transfer of the mobile genetic element ICEBs1
- spbK (BSU_05000): protection of populations of ICEBs1 host cells from predation by the lysogenic phage SPβ
- xis (BSU_04830): excision of the conjugative transposon ICEBs1 from the trnS-leu2 locus
- ydcP (BSU_04850): conjugation and replication of ICEBs1
- ydcQ (BSU_04860): conjugative transfer of ICEBs1
- yddF (BSU_04950): unknown
- yddI (BSU_04980): unknown
- yddJ (BSU_04990): prevention of redundant transfer of ICEBs1 into host cells that already contain a copy of the element
- yddM (BSU_05030): unknown
- ydzL (BSU_04839): unknown
- pcrA (BSU_06610): coupling of DNA replication, transcription, recombination and segregation
- yerB (BSU_06570): unknown
